# Dibekacin sulfate (JP19)
KEGG drug D01753
Also called: Panimycin (TN)

[Properties]
* Formula: C18H37N5O8. xH2SO4

[Efficacy]
* Antibacterial, Protein biosynthesis inhibitor

[Targets]
* 30S ribosomal subunit

[Pathways of the targets]
* Ribosome (ko03010)

[Interactions]
* Drug interaction

[Class]
* Antibacterial
* DG01447  Aminoglycoside antibiotic

[Classification]
* Anatomical Therapeutic Chemical (ATC) classification > J ANTIINFECTIVES FOR SYSTEMIC USE > J01 ANTIBACTERIALS FOR SYSTEMIC USE > J01G AMINOGLYCOSIDE ANTIBACTERIALS > J01GB Other aminoglycosides > J01GB09 Dibekacin
* Anatomical Therapeutic Chemical (ATC) classification > S SENSORY ORGANS > S01 OPHTHALMOLOGICALS > S01A ANTIINFECTIVES > S01AA Antibiotics > S01AA29 Dibekacin
* Therapeutic category of drugs in Japan > 1  Agents affecting nervous system and sensory organs > 13  Agents affecting sensory organs > 131  Ophthalmic agents > 1317  Ophthalmic antibiotics
* Therapeutic category of drugs in Japan > 6  Agents against pathologic organisms and parasites > 61  Antibiotics > 613  Acting mainly on gram-positive and gram-negative bacteria > 6134  Amino sugars
* Drug groups > Antibacterial > DG01447  Aminoglycoside antibiotic > DG00611  Dibekacin
* Drug classes > Antibacterial > DG01447  Aminoglycoside antibiotic
* Antimicrobials > Antibacterials > Protein biosynthesis inhibitor > Aminoglycoside
* Drugs listed in the Japanese Pharmacopoeia > Chemicals

[Comment]
* Therapeutic category: 1317 6134
* ATC code: J01GB09 S01AA29
* Chemical structure group: DG00611
* Product (DG00611): D01753<JP>

[Cross-references]
* CAS: 58580-55-5
* PubChem: 7848816
* ChEBI: 31475
* LigandBox: D01753
* J-GLOBAL: J300.240C
